Reaction: malonyl-CoA (MNXM1106093) + 2 4-coumaroyl-CoA (MNXM1363815) + H(+) (MNXM1) + H2O (WATER) = bisdemethoxycurcumin (MNXM1371965) + 2 CO2 (MNXM13) + 3 CoA (MNXM727276)
Mass and charge balanced.
Compounds:
- malonyl-CoA (MNXM1106093; chebi:57384), C24H33N7O19P3S, charge -5, SMILES CC(C)(COP(=O)([O-])OP(=O)([O-])OC[C@H]1O[C@@H](N2C=NC3=C2N=CN=C3N)[C@H](O)[C@@H]1OP(=O)([O-])[O-])[C@@H](O)C(=O)NCCC(=O)NCCSC(=O)CC(=O)[O-]
- 4-coumaroyl-CoA (MNXM1363815; chebi:57355), C30H38N7O18P3S, charge -4, SMILES CC(C)(COP(=O)([O-])OP(=O)([O-])OC[C@H]1O[C@@H](N2C=NC3=C2N=CN=C3N)[C@H](O)[C@@H]1OP(=O)([O-])[O-])[C@@H](O)C(=O)NCCC(=O)NCCSC(=O)C=CC1=CC=C(O)C=C1
- H(+) (MNXM1; mnx:PROTON), H, charge 1, SMILES [H+]
- H2O (WATER; mnx:WATER), H2O, charge 0, SMILES [H]O[H]
- bisdemethoxycurcumin (MNXM1371965; chebi:71045), C19H16O4, charge 0, SMILES O=C(/C=C/C1=CC=C(O)C=C1)CC(=O)/C=C/C1=CC=C(O)C=C1
- CO2 (MNXM13; chebi:16526), CO2, charge 0, SMILES O=C=O
- CoA (MNXM727276; chebi:57287), C21H32N7O16P3S, charge -4, SMILES CC(C)(COP(=O)([O-])OP(=O)([O-])OC[C@H]1O[C@@H](N2C=NC3=C2N=CN=C3N)[C@H](O)[C@@H]1OP(=O)([O-])[O-])[C@@H](O)C(=O)NCCC(=O)NCCS

The same reaction in each source database:
- Rhea: 2 4-coumaroyl-CoA + malonyl-CoA + H2O + H(+) = bisdemethoxycurcumin + 2 CO2 + 3 CoA

Names: bisdemethoxycurcumin synthase
EC numbers: 2.3.1.211 (bisdemethoxycurcumin synthase)
Source identifiers: Rhea 34803
MetaNetX MNXR167009
